Reaction class: C1b-C1y:O2b+*+*-*+C1y+C2y:C2b-C2x; C2b-C1y:*-C1y:C1b+C2c-C1x+C1c; C2b-C2x:*-*:C1b+C2c-C1y+C2y; C2b-C2y:*-C1y:C1b+C2c-C1x+C2y; C2c-C1c:*-*:C1a+C1a+C2b-C1a+C1a+C1y; C2c-C2y:*-*:C1a+C1b+C2b-C1a+C1x+C2x
KEGG reaction class RC02772 (atom-type changes at the reaction centre, the different atoms and the matched atoms)

Substrate-product pairs:
- trans,trans-Farnesyl diphosphate / delta-Cadinene
- trans,trans-Farnesyl diphosphate / (-)-delta-Cadinene

Reactions:
- trans,trans-Farnesyl diphosphate <=> delta-Cadinene + Diphosphate (R02311)
- trans,trans-Farnesyl diphosphate <=> (-)-delta-Cadinene + Diphosphate (R09897)

Pathways:
- Sesquiterpenoid and triterpenoid biosynthesis (rn00909)
- Metabolic pathways (rn01100)
- Biosynthesis of secondary metabolites (rn01110)

Orthologs:
- (+)-delta-cadinene synthase [EC:4.2.3.13] (K14183)
- alpha-copaene/(+)-delta-cadinene synthase [EC:4.2.3.133 4.2.3.13] (K22065)
